Pathway figure: This comprehensive schematic summarizes experimentally validated mechanisms by which exosomal ncRNAs (miRNAs, lncRNAs, and circRNAs) promote macrophage M2 polarization
Paper: Advances in Tumor‐Derived Exosomal Non‐Coding RNAs Regulating M2 Macrophage Polarization: Molecular Mechanisms and Signaling Pathway. Yifan Bian, et al. Cancer Med. 2025 Dec;14(23). PMC12685473, F1
Possible Homo sapiens genes, matched automatically to the figure's text: PKM, POLQ, MIR1290, LINC00963, GLIS3, RHCG, SHKBP1, PCAT6, FGD5-AS1, ZFPM2-AS1, PLEKHM1, HCG18, SNHG17, PVT1

Caption: This comprehensive schematic summarizes experimentally validated mechanisms by which exosomal ncRNAs (miRNAs, lncRNAs, and circRNAs) promote macrophage M2 polarization. These exosomes achieve targeted delivery to recipient cells by binding to specific glycoproteins on the macrophage membrane. Upon delivery, the ncRNAs regulate M2 polarization through various mechanisms, including ceRNA networks, nuclear translocation, or direct modulation of key signaling pathways (e.g., JAK/STAT, PI3K/AKT, NF‐κB, MAPK/ERK, HIF‐1α/PKM2, and Wnt/β‐catenin). The activated signaling pathways, in conjunction with some ncRNAs that directly interact with ribosomes or enter mitochondria, collectively promote metabolic reprogramming within the cells, enhance energy production, and facilitate the expression and release of M2‐associated markers (such as PD‐L1, IL‐4, and IL‐13). Ultimately, this process drives macrophage M2 polarization and fosters the formation of an immunosuppressive microenvironment
